EC 4.2.1.24: porphobilinogen synthase (BRENDA) (part 2 of 4)
Reaction: 2 5-aminolevulinate = porphobilinogen + 2 H2O

Jaffe, E.K. The porphobilinogen synthase family of metalloenzymes (2000), Acta Crystallogr. Sect. D, 56, 115-128.
Organisms: Actinobacillus sp., Aquifex sp., Archaeoglobus sp., Bordetella sp., Bradyrhizobium sp., Campylobacter sp., Candida sp. (in: Saccharomycetales), Caulobacter sp., Chlamydia sp., Chlamydomonas sp., Clostridium sp., Deinococcus sp., Escherichia coli, Helicobacter sp., Homo sapiens, Methanobacterium sp., Methanococcus sp., Methanothermus sp., Mycobacterium sp., Neisseria sp., Physcomitrella sp., Pisum sativum, Propionibacterium sp., Rattus norvegicus, Rhodobacter sp., Rickettsia sp., Salmonella sp., Schizosaccharomyces sp., Shewanella sp., Streptomyces sp., Synechocystis sp., Vibrio sp., Yersinia sp., Pseudomonas aeruginosa, Saccharomyces cerevisiae
Protein: hemB (Q59643) [Pseudomonas aeruginosa]; HEM2 (P05373) [Saccharomyces cerevisiae]
Reaction and mechanism: 2 5-aminolevulinate = porphobilinogen + 2 H2O (mechanism) [Pseudomonas aeruginosa]
Natural substrates and products: 5-aminolevulinate -> ? [Homo sapiens]; 5-aminolevulinate -> ? (enzyme catalyzes the first common step in tetrapyrrole biosynthesis) [Pseudomonas aeruginosa]
Metals and ions: Mg2+ [Pseudomonas aeruginosa]; Mg2+ (4 Zn at metal binding site A and 8 Mg at metal binding site C are required for full activity per homooctamer) [Pisum sativum]; Mg2+ (4 Zn at metal binding site A , 4 Zn at metal binding site B and 8 Mg at metal binding site C are required for full activity per homooctamer) [Escherichia coli]; Zinc (4 Zn at metal binding site A and 8 Mg at metal binding site C are required for full activity per homooctamer) [Pisum sativum]; Zinc (4 Zn at metal binding site A , 4 Zn at metal binding site B and 8 Mg at metal binding site C are required for full activity per homooctamer) [Escherichia coli]; Zinc (4 Zn at metal binding site A and 4 Zn at metal binding site B are required for full activity per homooctamer) [Homo sapiens]; Zinc (8 Zn at metal binding site A and 8 Zn at metal binding site B are required for full activity per homooctamer) [Saccharomyces cerevisiae]

Mitchell, L.W.; Jaffe, E.K. Porphobilinogen synthase from Escherichia coli is a Zn(II) metalloenzyme stimulated by Mg(II) (1993), Arch. Biochem. Biophys., 300, 169-177.
Organisms: Escherichia coli
Metals and ions: Mg2+ (Mg(II) causes a twofold stimulation of the Zn(II)-induced activity); Zinc (Zn(II) metalloenzyme, Zn(II) is required for catalytic activity)
Inhibitors (-): 1,10-phenanthroline; methyl methanethiosulfonate
pH optimum: 7.5-8

Hoffman, M.; Gora, M.; Rytka, J. Identification of rate-limiting steps in yeast heme biosynthesis (2003), Biochem. Biophys. Res. Commun., 310, 1247-1253.
Organisms: Saccharomyces cerevisiae
Natural substrates and products: 5-aminolevulinate + 5-aminolevulinate -> porphobilinogen + 2 H2O (the enzyme plays a rate-limiting role in heme biosynthesis of saccharomyces cerevisiae)
Substrates and products: 5-aminolevulinate + 5-aminolevulinate -> porphobilinogen + 2 H2O
Names used: PBG-S

Erskine, P.T.; Coates, L.; Butler, D.; Youell, J.H.; Brindley, A.A.; Wood, S.P.; Warren, M.J.; Shoolingin-Jordan, P.M.; Cooper, J.B. X-ray structure of a putative reaction intermediate of 5-aminolevulinic acid dehydratase (2003), Biochem. J., 373, 733-738.
Organisms: Saccharomyces cerevisiae
Protein: HEM2 (P05373)
Reaction and mechanism: 2 5-aminolevulinate = porphobilinogen + 2 H2O (catalytic mechanism in which the C-C bond linking both substrates in the intermediate is formed before the C-N bond)
Crystal structure: hanging-drop vapour diffusion method, X-ray structure of the enzyme in which the catalytic site of the enzyme is complexed with a putative cyclic intermediate composed of both substrate moieties, solved at 0.16 nm resolution
Names used: ALAD

Shoolingin-Jordan, P.M.; Spencer, P.; Sarwar, M.; Erskine, P.E.; Cheung, K.M.; Cooper, J.B.; Norton, E.B. 5-Aminolaevulinic acid dehydratase: metals, mutants and mechanism (2002), Biochem. Soc. Trans., 30, 584-590.
Organisms: Escherichia coli
Inhibitors (-): 5-chlorolevulinic acid (inactivation results fromthe initial formation of a Schiff base with lysine-247, followed by alkylation of lysine-195 by the resulting reactive chloroimide)
Variants: K195A (mutant enzyme with only 0.1% of the wild-type activity); K195C (mutant enzyme with only 0.1% of the wild-type activity, 2-bromethylamine results in recovery of 10% of the wild-type activity); K247A (inactive mutant enzyme); K247C (inactive mutant enzyme, 2-bromethylamine results in recovery of 6% of the wild-type activity)

Nogueira, C.W.; Santos, F.W.; Soares, F.A.; Rocha, J.B. 2,3-Dimercaptopropanol, 2,3-dimercaptopropane-1-sulfonic acid, and meso-2,3-dimercaptosuccinic acid inhibit delta-aminolevulinate dehydratase from human erythrocytes in vitro (2004), Environ. Res., 94, 254-261.
Organisms: Homo sapiens
Substrates and products: 5-aminolevulinate + 5-aminolevulinate -> porphobilinogen + 2 H2O
Inhibitors (-): 2,3-dimercaptopropane-1-sulfonic acid (1 mM, 0.5 mM ZnCl2 protects but does not reverse inhibition. Dithiothreitol protects inhibition by 1 mM 2,3-dimercaptopropane-1-sulfonic acid in a concentration dependent manner); 2,3-Dimercaptopropanol (cysteine and ZnCl2 protects. Dithiothreitol protects inhibition by 1 mM 2,3-dimercaptopropanol in a concentration dependent manner); meso-2,3-dimercaptosuccinic acid (4 mM, 1 mM ZnCl2 protects but does not reverse inhibition. Dithiothreitol protects inhibition by 1 mM meso-2,3-dimercaptosuccinic acid in a concentration dependent manner)
Source tissue: erythrocyte
Names used: delta-ALA-D

Jaffe, E.K.; Kervinen, J.; Martins, J.; Stauffer, F.; Neier, R.; Wlodawer, A.; Zdanov, A. Species-specific inhibition of porphobilinogen synthase by 4-oxosebacic acid (2002), J. Biol. Chem., 277, 19792-19799.
Organisms: Escherichia coli
Protein: hemB (P0ACB2)
Natural substrates and products: 5-aminolevulinate + 5-aminolevulinate -> porphobilinogen + 2 H2O (essential step in tetrapyrrole biosynthesis)
Metals and ions: Zn2+ (enzyme uses a catalytic Zn2+)
Inhibitors (-): 4,7-dioxosebaic acid; 4-oxosebaic acid (active site-directed irreversible inhibitor, less potent than 4,7-dioxosebaic acid)
Crystal structure: crystal structure of enzyme complexed with 4-oxosebaic acid and of enzyme complexed with 4,7-dioxosebaic acid

Kundrat, L.; Martins, J.; Stith, L.; Dunbrack, R.L., Jr.; Jaffe, E.K. A structural basis for half-of-the-sites metal binding revealed in Drosophila melanogaster porphobilinogen synthase (2003), J. Biol. Chem., 278, 31325-31330.
Organisms: Drosophila melanogaster
Substrates and products: 5-aminolevulinate + 5-aminolevulinate -> porphobilinogen + 2 H2O
Inhibitors (-): Zn2+ (the inhibitory zinc is located at a subunit interface using Cys219 and His10 as ligands)
KM: 0.108 mM for 5-aminolevulinate (pH 8)
Specific activity: 0.283 µmol/min/mg
Variants: H10F (mutant enzyme is active but is not inhibited by zinc. H10F binds a catalytic zinc at 0.5/subunit and binds a second nonessential and noninhibitory zinc at 0.5/subunit)
Names used: PBGS

Dhanasekaran, S.; Chandra, N.R.; Chandrasekhar Sagar, B.K.; Rangarajan, P.N.; Padmanaban, G. delta-Aminolevulinic acid dehydratase from Plasmodium falciparum: indigenous versus imported (2004), J. Biol. Chem., 279, 6934-6942.
Organisms: Mus musculus, Plasmodium falciparum
Protein: the Plasmodium falciparum enzyme may account for about 10% of the total delta-aminolevulinate dehydratase activity in the parasite, the rest being accounted for by the host enzyme imported by the parasite [Plasmodium falciparum]
Natural substrates and products: 5-aminolevulinate + 5-aminolevulinate -> porphobilinogen + 2 H2O (the role of the enzyme may be confined to heme synthesis in the apicoplast that may not account for the total de novo heme biosynthesis in the parasite) [Plasmodium falciparum]
Substrates and products: 5-aminolevulinate + 5-aminolevulinate -> porphobilinogen + 2 H2O [Mus musculus, Plasmodium falciparum]
Metals and ions: K+ (stimulates, between pH 6.5 and 7.0, K+ is as stimulatory as Mg2+ and the stimulation is almost 2fold) [Plasmodium falciparum]; Mg2+ (20-30% stimulation at pH 8.5, no requirement for a metal ion) [Plasmodium falciparum]; no stimulation by Mg2+ [Mus musculus]
Inhibitors (-): EDTA (5 mM, 90% inhibition) [Mus musculus]; no inhibition by EDTA even at 25 mM [Plasmodium falciparum]; succinylacetone (50% inhibition by 125 nM) [Mus musculus]; succinylacetone (50% inhibition by 250 nM) [Plasmodium falciparum]; Zn2+ (pH 7.5, 50% inhibition at 0.12 mM) [Mus musculus]; Zn2+ (at pH 8.5, 50% inhibition by 0.075 mM. At pH 7.5, 50% inhibition by less than 0.02 mM) [Plasmodium falciparum]
KM: 0.208 mM for 5-aminolevulinate (pH 8.5) [Plasmodium falciparum]; 0.294 mM for 5-aminolevulinate (pH 7.5) [Mus musculus]
Localisation: apicoplast [Mus musculus, Plasmodium falciparum]
Subunits: octamer (8 * 38000, mature recombinant enzyme, SDS-PAGE) [Mus musculus]; octamer (8 * 46000, mature recombinant enzyme, SDS-PAGE) [Plasmodium falciparum]
Molecular weight: 38000 Da (8 * 38000, mature recombinant enzyme, SDS-PAGE) [Mus musculus]; 46000 Da (8 * 46000, mature recombinant enzyme, SDS-PAGE) [Plasmodium falciparum]; 335000 Da (gel filtration) [Mus musculus]; 345000 Da (gel filtration) [Plasmodium falciparum]
pH optimum: 7.5-8.5 [Mus musculus]; 8-9 [Plasmodium falciparum]
pH range: 6.5-9.5 (pH 6.5: about 80% of maximal activity, pH 9.5: about 45% of maximal activity) [Mus musculus]; 7-10 (pH 7.0: about 50% of maximal activity, pH 10.0: about 55% of maximal activity) [Plasmodium falciparum]
Cloning: very poor expression of full-length cDNA, overexpression of cDNA-2 (56 to 451 aa) as a protein with a histidine tag or as a GST fusion protein in Escherichia coli [Plasmodium falciparum]
Names used: ALAD [Mus musculus, Plasmodium falciparum]; PfALAD [Plasmodium falciparum]

Jaffe, E.K. Investigations on the metal switch region of human porphobilinogen synthase (2003), J. Biol. Inorg. Chem., 8, 176-184.
Organisms: Homo sapiens
Protein: ALAD (P13716)
Natural substrates and products: 5-aminolevulinate + 5-aminolevulinate -> porphobilinogen + 2 H2O (the enzyme functions in the first common step in tetrapyrrole biosynthesis)
Metals and ions: Mg2+ (chimeric proteins are constructed that contain the aspartate-rich sequences of the pea enzyme or the enzyme from Pseudomonas aeruginosa in place of the naturally occuring cysteine-rich sequence of the human enzyme. The chimeric enzymes are substantially activated by both magnesium and potassium, but not by zinc); Zn2+ (the cysteines of the metal switch sequence of the wild-type enzyme bind a catalytic zinc. Chimeric proteins are constructed that contain the aspartate-rich sequences of the pea enzyme or the enzyme from Pseudomonas aeruginosa in place of the naturally occuring cysteine-rich sequence of the human enzyme. The chimeric enzymes are substantially activated by both magnesium and potassium, but not by zinc.)
Variants: chimeric proteins that contain the aspartate-rich sequences of the pea enzyme or the enzyme from Pseudomonas aeruginosa in place of the naturally occuring cysteine-rich sequence of the human enzyme. The chimeric enzymes are substantially activated by both magnesium and potassium, but not by zinc. The specific activities of the chimeras are significantly lower than the specific activity of the wild-type enzyme; R221K (mutation in wild-type or chimeric enzymes reduces activity)
Names used: PBGS

Frere, F.; Schubert, W.D.; Stauffer, F.; Frankenberg, N.; Neier, R.; Jahn, D.; Heinz, D.W. Structure of porphobilinogen synthase from Pseudomonas aeruginosa in complex with 5-fluorolevulinic acid suggests a double Schiff base mechanism (2002), J. Mol. Biol., 320, 237-247.
Organisms: Pseudomonas aeruginosa
Protein: hemB (Q59643)
Reaction and mechanism: 2 5-aminolevulinate = porphobilinogen + 2 H2O (catalytic mechanism initiated by a C-C bond formation between A and P-side 5-aminolevulinic acid, followed by the formation of the intersubstrate Schiff base yielding the product porphobilinogen)
Metals and ions: Mg2+ (dependent on)
Inhibitors (-): 5-fluorolevulinic acid (both inhibitor molecules are covalently bound to two conserved, active-site lysine residues, Lys205 and lys260, through Schiff bases)
Crystal structure: structure of the active-site variant D139N of the Mg2+-dependent enzyme in complex with the inhibitor 5-fluorolevulinic acid

Breinig, S.; Kervinen, J.; Stith, L.; Wasson, A.S.; Fairman, R.; Wlodawer, A.; Zdanov, A.; Jaffe, E.K. Control of tetrapyrrole biosynthesis by alternate quaternary forms of porphobilinogen synthase (2003), Nat. Struct. Biol., 10, 757-763.
Organisms: Homo sapiens
Protein: ALAD (P13716)
Natural substrates and products: 5-aminolevulinate + 5-aminolevulinate -> porphobilinogen + 2 H2O (the enzyme catalyzes the first common step in the biosynthesis of tetrapyrroles)
KM: the kinetic data do not follow a simple Michaelis-Menten relationship, but can be attributed to catalysis by two different forms of the enzyme that have different Km-values
Variants: F12L (the catalytic activity is very low under conditions at which the wild-type human enzyme is most active)
Subunits: wild-type enzyme and variant F12L exist in different oligomeric states. The wild-type enzyme exists as an octamer and the F12L variant exists as a hexamer. It appears that any equilibrium between octamer and hexamer most probably proceeds through the interconversion of hugging dimer and the detached dimer
Molecular weight: 197000 Da (variant F12L, equilibrium sedimentation); 244000 Da (wild-type enzyme, equilibrium sedimentation)
pH optimum: 5.9-8 (pH 5.9: about 50% of maximal activity, pH 8.0: about 70% of maximal activity, wild-type enzyme); 6.8 (wild-type enzyme)
Crystal structure: sitting-drop vapour-diffusion method

Goodwin, C.E.; Leeper, F.J. Stereochemistry and mechanism of the conversion of 5-aminolaevulinic acid into porphobilinogen catalysed by porphobilinogen synthase (2003), Org. Biomol. Chem., 1, 1443-1446.
Organisms: Bacillus subtilis, Bos taurus
Substrates and products: 5-aminolevulinate + 5-aminolevulinate -> porphobilinogen + 2 H2O ((3R)-5-aminolevulinate shows a significantly larger isotope effect than (3S)-5-aminolevulinate) [Bacillus subtilis, Bos taurus]
Source tissue: liver [Bos taurus]

Bolzan, R.C.; Folmer, V.; Farina, M.; Zeni, G.; Nogueira, C.W.; Rocha, J.B.; Emanuelli, T. delta-Aminolevulinate dehydratase inhibition by phenyl selenoacetylene: effect of reaction with hydrogen peroxide (2002), Pharmacol. Toxicol., 90, 214-219.
Organisms: Cucumis sativus, Rattus norvegicus
Inhibitors (-): phenyl selenoacetylene (IC50: above 0.4 mM) [Cucumis sativus]; phenyl selenoacetylene (IC50: 0.25 mM) [Rattus norvegicus]; phenyl selenoxideacetylene (IC50: 0.1 mM, inhibition is antagonized by dithiothreitol) [Cucumis sativus]; phenyl selenoxideacetylene (IC50: 0.045 mM, inhibition is antagonized by dithiothreitol) [Rattus norvegicus]
IC50: 0.045 mM for phenyl selenoxideacetylene (IC50: 0.045 mM, inhibition is antagonized by dithiothreitol) [Rattus norvegicus]; 0.1 mM for phenyl selenoxideacetylene (IC50: 0.1 mM, inhibition is antagonized by dithiothreitol) [Cucumis sativus]; 0.25 mM for phenyl selenoacetylene (IC50: 0.25 mM) [Rattus norvegicus]; 0.4 mM for phenyl selenoacetylene (IC50: above 0.4 mM) [Cucumis sativus]
Source tissue: leaf [Cucumis sativus]; liver [Rattus norvegicus]

Berthe, T.; Klein-Eude, D.; Balange, A.P. Study of 5-aminolevulinate dehydratase in radish seedlings: are there housekeeping and light-induced enzymes? (2003), Plant Sci., 164, 395-405.
Organisms: Raphanus sativus
Natural substrates and products: 5-aminolevulinate + 5-aminolevulinate -> porphobilinogen + 2 H2O (the enzyme catalyzes the third step of tetrapyrrole synthesis leading to the formation of heme and chlorophylls in plant tissues. In the light, both 5-aminolevulinate dehydratase activity, and protein level increases 3-4 times compared to the dark-control level. However, no change in the amount of related mRNA is observed. The apparent stability of the mRNA can be due to the abundant expression of a housekeeping gene, which shadows a related gene expressed in the light)

Farina, M.; Brandao, R.; de Lara, F.S.; Pagliosa, L.B.; Soares, F.A.; Souza, D.O.; Rocha, J.B. Profile of nonprotein thiols, lipid peroxidation and delta-aminolevulinate dehydratase activity in mouse kidney and liver in response to acute exposure to mercuric chloride and sodium selenite (2003), Toxicology, 184, 179-187.
Organisms: Mus musculus
Inhibitors (-): Hg2+ (inhibits enzyme in vivo at 6 h and 12 h after treatment. Se4+ abolishes the inhibitory effect of Hg2+)
Source tissue: kidney; liver
Names used: delta-ALA-D

Nogueira, C.W.; Soares, F.A.; Nascimento, P.C.; Muller, D.; Rocha, J.B. 2,3-Dimercaptopropane-1-sulfonic acid and meso-2,3-dimercaptosuccinic acid increase mercury- and cadmium-induced inhibition of delta-aminolevulinate dehydratase (2003), Toxicology, 184, 85-95.
Organisms: Homo sapiens
Inhibitors (-): 2,3-dimercaptopropane-1-sulfonic acid (in presence of Hg2+ or Cd2+ the inhibitory potency increases, no change in inhibitory potency by inclusion of Pb2+, Zn2+ does not modify the inhibitory effect); Hg2+ (inhibitory effect is increased by meso-2,3-dimercaptosuccinic acid, inhibition is prevented by dithiothreitol); meso-2,3-dimercaptosuccinic acid (in presence of Hg2+ or Cd2+ the inhibitory potency increases, Zn2+ does not modify the inhibitory effect)
Source tissue: liver

Nogueira, C.W.; Borges, V.C.; Zeni, G.; Rocha, J.B.T. Organochalcogens effects on D-aminolevulinate dehydratase activity from human erythrocytic cells in vitro (2003), Toxicology, 191, 169-178.
Organisms: Homo sapiens
Inhibitors (-): diphenyl diselenide (dithiothreitol protects); diphenyl ditelluride (dithiothreitol protects); ebselen (dithiothreitol protects); the enzyme from human erythrocytes is a potential target for organochalcogens
Source tissue: erythrocyte

Erskine, P.T.; Coates, L.; Newbold, R.; Brindley, A.A.; Stauffer, F.; Beaven, G.D.; Gill, R.; Coker, A.; Wood, S.P.; Warren, M.J.; Shoolingin-Jordan, P.M.; Neier, R.; Cooper, J.B. Structure of yeast 5-aminolaevulinic acid dehydratase complexed with the inhibitor 5-hydroxylaevulinic acid (2005), Acta Crystallogr. Sect. D, 61, 1222-1226.
Organisms: Saccharomyces cerevisiae
Protein: HEM2 (P05373)
Inhibitors (-): 5-hydroxylaevulinic acid (the competitive inhibitor is bound by a Schiff-base link to one of the invariant active-site lysine residues (Lys263). The inhibitor appears to bind in two well defined conformations)
Crystal structure: the X-ray structure of the enzyme complexed with the competitive inhibitor 5-hydroxylaevulinic acid, determined at a 1.9 A resolution
Names used: ALAD

Coates, L.; Beaven, G.; Erskine, P.T.; Beale, S.I.; Wood, S.P.; Shoolingin-Jordan, P.M.; Cooper, J.B. Structure of Chlorobium vibrioforme 5-aminolaevulinic acid dehydratase complexed with a diacid inhibitor (2005), Acta Crystallogr. Sect. D, 61, 1594-1598.
Organisms: Prosthecochloris vibrioformis
Inhibitors (-): 4,7-dioxosebacic acid (hanging-drop method, irreversible inhibitor binds by forming Schiff-base linkages with lysines 200 and 253 at the active site. 4,7-dioxosebacic acid is a better inhibitor of the zinc-dependent 5-aminolaevulinic acid dehydratases than of the zinc-independent 5-aminolaevulinic acid dehydratases)
Cloning: structure of 5-aminolaevulinic acid dehydratase complexed with the irreversible inhibitor 4,7-dioxosebacic acid

Frankenberg, N.; Heinz, D.W.; Jahn, D. Production, purification, and characterization of a Mg2+-responsive porphobilinogen synthase from pseudomonas aeruginosa (1999), Biochemistry, 38, 13968-13975.
Organisms: Pseudomonas aeruginosa
Substrates and products: 5-aminolevulinate + 5-aminolevulinate -> porphobilinogen + 2 H2O
Metals and ions: Co2+ (partially restores activity after inhibition with EDTA); K+ (stimulates); Li+ (stimulates); Mg2+ (can completrly restore activity after inhibition by EDTA); Mg2+ (can completrly restore activity after inhibition by EDTA, stabilizes the oligomeric state but is not essential for octamer formation); Na+ (stimulates); Ni2+ (partially restores activity after inhibition with EDTA); Zn2+ (partially restores activity after inhibition with EDTA)
Activators (+): NH4+ (stimulates)
Inhibitors (-): 2,2-difluorosuccinic acid (competitive); diethyl dicarbonate; EDTA (activity can be completely restored by addition of Mg2+ or Mn2+. Co2+, Zn2+, and Ni2+ partially restore EDTA-inhibited activity); levulinic acid; protoporphyrin IX; pyridoxal phosphate; succinic acid (noncompetitive); succinic acid monomethyl ester (competitive)
Ki: 0.0025 mM for protoporphyrin IX; 0.03 mM for diethyl dicarbonate; 0.03 mM for pyridoxal phosphate; 1.5 mM for levulinic acid; 1.9 mM for succinic acid monomethyl ester; 7 mM for 2,2-difluorosuccinic acid; 9 mM for succinic acid
KM: 0.33 mM for 5-aminolevulinate (pH 8.6 in Na-Hepes buffer)
Specific activity: 1 µmol/min/mg
Subunits: octamer (6 * 37832, electrospray ionization mass spectrometry)
Molecular weight: 37832 Da (6 * 37832, electrospray ionization mass spectrometry); 280000 Da (gel filtration)
pH optimum: 8.6 (in presence of Mg2+ and K+)
pH range: 7.5-9.8 (pH 7.5: about 35% of maximal activity, pH 9.8: about 50% of maximal activity)
pI: 5.4 (isoelectric focusing, pH-range 3-10)
Crystal structure: hanging drop vapour diffusion method, crystals of the enzyme complex with levulinic acid solved at 1.67 A resolution, crystals belong to space group P42(1)2 with cell dimensions of a = b = 129.8 A, c = 86.7 A
Cloning: expression in Escherichia coli

Bollivar, D.W.; Clauson, C.; Lighthall, R.; Forbes, S.; Kokona, B.; Fairman, R.; Kundrat, L.; Jaffe, E.K. Rhodobacter capsulatus porphobilinogen synthase, a high activity metal ion independent hexamer (2004), BMC Biochem., 5, 17.
Organisms: Rhodobacter capsulatus
Protein: Q6IVV3
Metals and ions: does not utilize metal ions such as Zn2+ or Mg2+
Inhibitors (-): no inhibition by 10 mM EDTA or 1,20-phenanthroline
Subunits: hexamer (6 * 35856, calculation from nucleotide sequence)
Molecular weight: 35856 Da (6 * 35856, calculation from nucleotide sequence); 220000 Da (gel filtration, analytical ultracentrifugation)
pH optimum: 8.5
Cloning: expression in Escherichia coli
Purification: recombinant
Names used: PBGS

Gabriel, D.; Pivetta, L.; Folmer, V.; Soares, J.C.; Augusti, G.R.; Nogueira, C.W.; Zeni, G.; Rocha, J.B. Human erythrocyte delta-aminolevulinate dehydratase inhibition by monosaccharides is not mediated by oxidation of enzyme sulfhydryl groups (2005), Cell Biol. Int., 29, 669-674.
Organisms: Homo sapiens
Inhibitors (-): D-fructose (formation of a Schiff base with the critical lysine residue of the enzyme is involved in inhibition of the enzyme by hexoses and pentoses); D-glucose (formation of a Schiff base with the critical lysine residue of the enzyme is involved in inhibition of the enzyme by hexoses and pentoses); D-ribose (formation of a Schiff base with the critical lysine residue of the enzyme is involved in inhibition of the enzyme by hexoses and pentoses)
Source tissue: blood (venous)

Perottoni, J.; Lobato, L.P.; Silveira, A.; Rocha, J.B.; Emanuelli, T. Effects of mercury and selenite on delta-aminolevulinate dehydratase activity and on selected oxidative stress parameters in rats (2004), Environ. Res., 95, 166-173.
Organisms: Rattus norvegicus
Inhibitors (-): HgCl2 (pretreatment with a nontoxic dose of Na2SeO3 partially or totally prevents in vivo mercury effects in kidney, including prevention of inhibition of delta-aminolevulinate dehydratase); Na2SeO3 (inhibits renal and hepatic enzyme)
Source tissue: kidney; liver
Names used: ALA-D

Antunes Soares, F.; Farina, M.; Boettcher, A.C.; Braga, A.L.; Batista, T.R.J. Organic and inorganic forms of selenium inhibited differently fish (Rhamdia quelen) and rat (Rattus norvergicus albinus) delta-aminolevulinate dehydratase (2005), Environ. Res., 98, 46-54.
Organisms: Rattus norvegicus, Rhamdia quelen
Protein: albinus [Rattus norvegicus]
Inhibitors (-): dibutyl diselenide (IC50: 0.01 mM) [Rattus norvegicus]; dibutyl diselenide (IC50: 0.693 mM, enzyme from liver; IC50: 0.985 mM, enzyme from gill) [Rhamdia quelen]; diphenyl diselenide (IC50: 0.007 mM) [Rattus norvegicus]; diphenyl diselenide (IC50: 0.076 mM, enzyme from liver; IC50: 0.274 mM, enzyme from gill) [Rhamdia quelen]; sodium selenide (IC50: 0.005 mM) [Rattus norvegicus]; sodium selenide (IC50: 0.386 mM, enzyme from gill; IC50: 0.902 mM, enzyme from liver) [Rhamdia quelen]
IC50: 0.005 mM for sodium selenide (IC50: 0.005 mM) [Rattus norvegicus]; 0.007 mM for diphenyl diselenide (IC50: 0.007 mM) [Rattus norvegicus]; 0.01 mM for dibutyl diselenide (IC50: 0.01 mM) [Rattus norvegicus]; 0.076 mM for diphenyl diselenide (IC50: 0.076 mM, enzyme from liver) [Rhamdia quelen]; 0.274 mM for diphenyl diselenide (IC50: 0.274 mM, enzyme from gill) [Rhamdia quelen]; 0.386 mM for sodium selenide (IC50: 0.386 mM, enzyme from gill) [Rhamdia quelen]; 0.693 mM for dibutyl diselenide (IC50: 0.693 mM, enzyme from liver) [Rhamdia quelen]; 0.902 mM for sodium selenide (IC50: 0.902 mM, enzyme from liver) [Rhamdia quelen]; 0.985 mM for dibutyl diselenide (IC50: 0.985 mM, enzyme from gill) [Rhamdia quelen]
Source tissue: gill [Rhamdia quelen]; liver [Rattus norvegicus, Rhamdia quelen]

Coates, L.; Beaven, G.; Erskine, P.T.; Beale, S.I.; Avissar, Y.J.; Gill, R.; Mohammed, F.; Wood, S.P.; Shoolingin-Jordan, P.; Cooper, J.B. The X-ray structure of the plant like 5-aminolaevulinic acid dehydratase from Chlorobium vibrioforme complexed with the inhibitor laevulinic acid at 2.6 A resolution (2004), J. Mol. Biol., 342, 563-570.
Organisms: Prosthecochloris vibrioformis
Natural substrates and products: early enzyme of the tetrapyrrole biosynthesis pathway
Metals and ions: Mg2+ (stimulates but is not required for activity. Eight Mg2+ ions can be seen in the crystal structure, one per monomer, all bound at the allosteric magnesium-binding site. No metal ion can be seen in the active site)
Inhibitors (-): laevulinic acid
Crystal structure: hanging drop method, enzyme complexed with the inhibitor laevulinic acid at 2.6 A resolution, unit cell parameters: a = 125.24 A, b = 125.24 A, c = 164.6 A and spec group P42(1)2
Cloning: expression in Escherichia coli

Jain, M.; Gadre, R. Inhibition of 5-aminolevulinic acid dehydratase activity by arsenic in excised etiolated maize leaf segments during greening (2004), J. Plant Physiol., 161, 251-255.
Organisms: Zea mays
Protein: L. cv. Ganga-5
Substrates and products: 5-aminolevulinate + 5-aminolevulinate -> porphobilinogen + 2 H2O
Inhibitors (-): arsenic acid (inhibition of 5-aminolevulinic acid dehydratase activity by arsenic in excised etiolated maize leaf segments during greening. KNO3, chloramphenical, cycloheximide, DTNB and levulinic aciddecrease inhibition. GSH increase inhibition)
Source tissue: leaf

Rocha, J.B.; Tuerlinckx, S.M.; Schetinger, M.R.; Folmer, V. Effect of Group 13 metals on porphobilinogen synthase in vitro (2004), Toxicol. Appl. Pharmacol., 200, 169-176.
Organisms: Bos taurus
Inhibitors (-): Al3+ (IC50: 0.319 mM, GSH has no protective effect); Ga3+ (inhibits by competing with Zn2+, IC50: 0.442 mM, GSH has no protective effect, Zn2+ completely recovers inhibition); In3+ (inhibits by competing with Zn2+, IC50: 0.298 mM, GSH reduces inhibition, DL-dithiothreitol has modest effect on inhibition, Zn2+ completely recovers inhibition); Tl3+ (inhibits by direct oxidation of essential sulfhydryl groups, IC50: 0.0085 mM, DL-dithiothreitol restores completely enzyme activity inhibited by Tl3+, Zn2+ is unable to change inhibition)
IC50: 0.0085 mM for Tl3+ (inhibits by direct oxidation of essential sulfhydryl groups, IC50: 0.0085 mM, DL-dithiothreitol restores completely enzyme activity inhibited by Tl3+, Zn2+ is unable to change inhibition); 0.298 mM for In3+ (inhibits by competing with Zn2+, IC50: 0.298 mM, GSH reduces inhibition, DL-dithiothreitol has modest effect on inhibition, Zn2+ completely recovers inhibition); 0.319 mM for Al3+ (IC50: 0.319 mM, GSH has no protective effect); 0.442 mM for Ga3+ (inhibits by competing with Zn2+, IC50: 0.442 mM, GSH has no protective effect, Zn2+ completely recovers inhibition)
Source tissue: liver
Names used: PBGS

Trevisan, A.; Borella-Venturini, M.; Di Marco, L.; Fabrello, A.; Giraldo, M.; Zanetti, E.; Marzano, C.; Fregona, D. Erythrocyte aminolevulinic acid dehydratase inhibition by cis-platin (2004), Toxicol. Lett., 152, 105-110.
Organisms: Rattus norvegicus
Inhibitors (-): diammine(dichloro)platinum (mechanism of inhibition is a direct interaction of the inhibitor with sulfhydryl groups, whereas zinc site appears to be involved with the higher doses only)
Source tissue: erythrocyte

Folmer, V.; Bolzan, R.C.; Farina, M.; Zeni, G.; Nogueira, C.W.; Emanuelli, T.; Rocha, J.B. Mechanism of delta-aminolevulinate dehydratase inhibition by phenyl selenoacetylene involves its conversion to diphenyl diselenide (2005), Toxicology, 206, 403-411.
Organisms: Rattus norvegicus
Inhibitors (-): phenyl selenoacetylene (inhibition involves conversion of phenyl selenoacetylene to diphenyl diselenide, that induces oxidation of essential -SH groups of the enzyme. Inhibition is partially prevented by incubation under argon atmosphere and is completely prevented by dithiothreitol)
Source tissue: liver

Baranauskiene, D.; Naginiene, R.; Kregzdyte, R.; Ryselis, S.; Abdrakhmanovas, O. Application of D-aminolevulinic acid dehydratase test for the assessment of occupational long-term lead exposure (2004), Trace Elem. Electrolytes, 21, 232-235.
Organisms: Homo sapiens
Protein: workers occupationally exposed to lead
Source tissue: erythrocyte
Application: diagnostics (the DELTA-aminolevulinic acid dehydratase test of blood is valid and representative for low-level as well as long-term exposure to lead. The test might be applicable to diagnostic purposes and screening of the population having been exposed to low-level lead over a long-term period)
Names used: d-ALAD

Soares, J.C.; Gabriel, D.; Folmer, V.; Augusti, G.R.; Rocha, J.B. High concentrations of glucose can activate or inhibit human erythrocyte aminolevulinate dehydratase in vitro depending exposure time (2006), Am. J. Biochem. Biotechnol., 2, 180-185.
Organisms: Homo sapiens
Substrates and products: 5-aminolevulinate + 5-aminolevulinate -> porphobilinogen + 2 H2O (incubations of erythrocytes for 24 h with glucose result in an increase of delta-ALA-D activity. Incubations of erythrocytes with 100 to 200 mM glucose for 48 h inhibit delta-ALA-D activity)
Activators (+): glucose (incubations of erythrocytes for 24 h with glucose result in an increase of delta-ALA-D activity. Incubations of erythrocytes with 100 to 200 mM glucose for 48 h inhibit delta-ALA-D activity)
Inhibitors (-): D-glucose (incubations of erythrocytes for 24 h with glucose results in an increase of delta-ALA-D activity. Incubations of erythrocytes with 100 to 200 mM glucose for 48 h inhibit delta-ALA-D activity)
Source tissue: erythrocyte
Names used: delta-ALA-D

Tahara, T.; Tanaka, M.; Nozaki, S.; Jin, G.; Onoe, H.; Watanabe, Y. Decrease of hepatic delta-aminolevulinate dehydratase activity in an animal model of fatigue (2007), Biochem. Biophys. Res. Commun., 353, 1068-1073.
Organisms: Rattus norvegicus, Rattus norvegicus Sprague-Dawley
Protein: SpragueDawley [Rattus norvegicus, Rattus norvegicus Sprague-Dawley]
Source tissue: blood plasma (plasma ALA level of the fatigued rats is slightly higher (approximately 1.4fold) than that of the control or food-restricted animals) [Rattus norvegicus]; kidney [Rattus norvegicus]; liver [Rattus norvegicus]; spleen [Rattus norvegicus]; urine (in the urine of the fatigued rats, the ALA level increases (approximately 2fold) as compared with that of the control rats) [Rattus norvegicus]